MNXR164038: reaction in the MetaNetX namespace

Reaction: a carboxy-adenylated-[ubiquitin-related modifier 1] (MNXM1089698) + a [MOCS3]-S-sulfanylcysteine (MNXM1089776) + a reduced two electron carrier (MNXM36) = a [MOCS3 protein]-L-cysteine (MNXM1089775) + a thiocarboxylated-[ubiquitin-related modifier 1] (MNXM1089850) + AMP (MNXM728294) + Acceptor (MNXM8975)
Not balanced or not checked.
Compounds:
- a carboxy-adenylated-[ubiquitin-related modifier 1] (MNXM1089698; metacycM:Carboxyadenylated-URM1), C14H18N7O9P*, charge -1, SMILES [*]NCC(=O)NCC(=O)OP(=O)([O-])OC[C@H]1O[C@@H](N2C=NC3=C2N=CN=C3N)[C@H](O)[C@@H]1O
- a [MOCS3]-S-sulfanylcysteine (MNXM1089776; metacycM:MOCS3-S-sulfanylcysteine), C3H5NOS2*2, charge 0, SMILES [*]N[C@@H](CSS)C([*])=O
- a reduced two electron carrier (MNXM36; metacycM:Donor-H2), H4*, charge 0, SMILES [H][*]([H])([H])[H]
- a [MOCS3 protein]-L-cysteine (MNXM1089775; metacycM:MOCS3-L-cysteine), C3H5NOS*2, charge 0, SMILES [*]N[C@@H](CS)C([*])=O
- a thiocarboxylated-[ubiquitin-related modifier 1] (MNXM1089850; metacycM:Thiocarboxylated-URM1), C4H7N2O2S*, charge 0, SMILES [*]NCC(=O)NCC(=O)S
- AMP (MNXM728294; chebi:456215), C10H12N5O7P, charge -2, SMILES NC1=NC=NC2=C1N=CN2[C@@H]1O[C@H](COP(=O)([O-])[O-])[C@@H](O)[C@H]1O
- Acceptor (MNXM8975; keggC:C00028)
EC numbers: 2.8.1

The same reaction in each source database:
- MetaCyc RXN-18701: a carboxy-adenylated-[ubiquitin-related modifier 1] + a [MOCS3]-S-sulfanylcysteine + a reduced two electron carrier => a thiocarboxylated-[ubiquitin-related modifier 1] + a [MOCS3 protein]-L-cysteine + AMP + an oxidized electron carrier + H+
